MNXR187573: limit dextrinase

Reaction: a debranched alpha-limit dextrin + a maltodextrin = an alpha-limit dextrin + H2O
Not balanced or not checked.
Compounds:
- a debranched alpha-limit dextrin (MNXM7206; metacycM:CPD0-1027), C60H100O51*2, charge 0, SMILES [*]OC1O[C@H](CO)[C@@H](O[C@H]2O[C@H](CO)[C@@H](O[C@H]3O[C@H](CO)[C@@H](O[C@H]4O[C@H](CO)[C@@H](O[C@H]5O[C@H](CO)[C@@H](O[C@H]6O[C@H](CO)[C@@H](O[C@H]7O[C@H](CO)[C@@H](O[C@H]8O[C@H](CO)[C@@H](O[C@H]9O[C@H](CO)[C@@H](O[C@H]%10O[C@H](CO)[C@@H](O[*])[C@H](O)[C@H]%10O)[C@H](O)[C@H]9O)[C@H](O)[C@H]8O)[C@H](O)[C@H]7O)[C@H](O)[C@H]6O)[C@H](O)[C@H]5O)[C@H](O)[C@H]4O)[C@H](O)[C@H]3O)[C@H](O)[C@H]2O)[C@H](O)[C@H]1O
- a maltodextrin (MNXM727738; metacycM:Maltodextrins), C18H31O16*, charge 0, SMILES [*]O[C@H]1[C@H](O)[C@@H](O)[C@@H](O[C@H]2[C@H](O)[C@@H](O)[C@@H](O[C@H]3[C@H](O)[C@@H](O)C(O)O[C@@H]3CO)O[C@@H]2CO)O[C@@H]1CO
- an alpha-limit dextrin (MNXM8465; metacycM:CPD0-971), C156H262O131, charge 0, SMILES OC[C@H]1O[C@H](O[C@H]2[C@H](O)[C@@H](O)[C@@H](O[C@H]3[C@H](O)[C@@H](O)[C@@H](O[C@H]4[C@H](O)[C@@H](O)[C@@H](OC[C@H]5O[C@H](O[C@H]6[C@H](O)[C@@H](O)[C@@H](O[C@H]7[C@H](O)[C@@H](O)[C@@H](O[C@H]8[C@H](O)[C@@H](O)[C@@H](OC[C@H]9O[C@H](O[C@H]%10[C@H](O)[C@@H](O)[C@@H](O[C@H]%11[C@H](O)[C@@H](O)[C@@H](O[C@H]%12[C@H](O)[C@@H](O)[C@@H](O[C@H]%13[C@H](O)[C@@H](O)[C@@H](O[C@H]%14[C@H](O)[C@@H](O)[C@@H](O[C@H]%15[C@H](O)[C@@H](O)[C@@H](O[C@H]%16[C@H](O)[C@@H](O)[C@@H](O[C@H]%17[C@H](O)[C@@H](O)C(O)O[C@@H]%17CO)O[C@@H]%16CO[C@H]%16O[C@H](CO)[C@@H](O[C@H]%17O[C@H](CO)[C@@H](O[C@H]%18O[C@H](CO)[C@@H](O[C@H]%19O[C@H](CO)[C@@H](O)[C@H](O)[C@H]%19O)[C@H](O)[C@H]%18O)[C@H](O)[C@H]%17O)[C@H](O)[C@H]%16O)O[C@@H]%15CO)O[C@@H]%14CO)O[C@@H]%13CO)O[C@@H]%12CO)O[C@@H]%11CO)O[C@@H]%10CO)[C@H](O)[C@@H](O)[C@@H]9O[C@H]9O[C@H](CO)[C@@H](O)[C@H](O)[C@H]9O)O[C@@H]8CO)O[C@@H]7CO)O[C@@H]6CO)[C@H](O)[C@@H](O)[C@@H]5O[C@H]5O[C@H](CO)[C@@H](O[C@H]6O[C@H](CO)[C@@H](O[C@H]7O[C@H](CO)[C@@H](O[C@H]8O[C@H](CO)[C@@H](O)[C@H](O)[C@H]8O)[C@H](O)[C@H]7O)[C@H](O)[C@H]6O)[C@H](O)[C@H]5O)O[C@@H]4CO)O[C@@H]3CO)O[C@@H]2CO)[C@H](O)[C@@H](O)[C@@H]1O
- H2O (WATER; mnx:WATER), H2O, charge 0, SMILES [H]O[H]
EC numbers: 3.2.1.142 (limit dextrinase)

The same reaction in each source database:
- ModelSEED rxn47669: H2O + CPD0-971 = CPD0-1027 + Maltodextrins
